rangrf (ZFIN:ZDB-GENE-060526-143)
Organism: Danio rerio
Type: Gene Ontology causal activity model

Annotated activities:
- rangrf acts causally upstream of or within heart contraction [mutant phenotype: PMID 26903377]
- rangrf acts causally upstream of or within heart looping [mutant phenotype: PMID 26903377]